Text mining of the figure suggests these Homo sapiens genes: STAT6, ARG1, TAM

Caption: PS inhibits macrophage M2 polarization via IL-4/STAT6 signaling pathway, and in turn suppresses TAM-induced tumor progression.
Paper: Pulsatilla Saponins Inhibit Experimental Lung Metastasis of Melanoma via Targeting STAT6-Mediated M2 Macrophages Polarization. Xin Yang, et al. Molecules. 2023 May;28(9). PMC10179893, F5
Pathway figure: PS inhibits macrophage M2 polarization via IL-4/STAT6 signaling pathway, and in turn suppresses TAM-induced tumor progression
